Caption: a, Brainstem/hypothalamic mechanisms of state control simultaneously modulate: pupil diameter, through the superior cervical ganglion (SCG) and the Edinger-Westphal (EW) nucleus; activity within the central auditory pathway, including the medial geniculate nucleus (MG) and primary auditory cortex (A1); and the animal’s behavior. b, Relationship between state, behavioral performance, and auditory neural responsiveness. When pupil size is small, cortical slow frequency oscillations are prominent (slow waves), resulting in low gain, low reliability of sound-evoked neuronal responses in the auditory cortex, and thus poor performance on the auditory detection task (low percent correct choices, frequent misses, variable latency behavioral responses). Moderate arousal (quiet, alert) is associated with a suppression of slow wave activity and an increase in the gain and reliability of auditory cortical evoked neuronal responses. Behavioral performance is optimal, with short latency, correct choices, and less variability. The hyper-aroused state (with or without walking), is associated with further ACtx neuronal depolarization, the appearance of fast as well as arrhythmic synaptic activity, and a decrease in MG evoked responses. Together, these effects result in decreased amplitude and reliability of ACtx sound evoked responses, and this is also reflected by diminished behavioral accuracy, with increased false alarms, misses, and more variable and longer response latencies.
Paper: Cortical membrane potential signature of optimal states for sensory signal detection. Matthew J. McGinley, et al. Neuron. ;87(1):179-192. PMC4631312, F8
Pathway figure: Cortical membrane potential signature of optimal states for sensory signal detection
